Anaplerotic Reactions in an organism that the file does not name
Subsystem of Published model iMP429_fixed, a genome-scale metabolic model of an organism that the file does not name. It holds 2 reactions and 2 genes.
The model file names no subsystems; reactions are grouped by the subsystem or pathway that their identifiers have in BiGG, VMH, KEGG or MetaCyc, so a group may be only a fragment of its pathway.

reaction | equation | compartment | EC | gene rule | PMID
inorganic diphosphatase | H2O + Diphosphate -> proton + 2 hydrogenphosphate | cytosol | 3.6.1.1 | stu0372 | -
phosphoenolpyruvate carboxylase | CO2 + H2O + Phosphoenolpyruvate -> proton + Oxaloacetate + hydrogenphosphate | cytosol | 4.1.1.31 | stu0718 | -